Caption: Metabolic intermediates of the shikimate pathway in higher plants. The first seven steps are common to the biosynthesis of phenylalanine, tyrosine, and tryptophan, with chorismate being the last shared precursor of the three amino acids. The phenylalanine and tyrosine pathways diverge after the biosynthesis of arogenate. Some reactants (ATP and PEP), and products (inorganic phosphate and water), have been omitted for the sake of clarity.
Paper: The Phenylpropanoid Pathway in Arabidopsis. Christopher M. Fraser, et al. Arabidopsis Book. 2011;9:e0152. PMC3268504, F1
Pathway figure: Metabolic intermediates of the shikimate pathway in higher plants
